Organism: Homo sapiens

Regulation collected from pathway and interaction resources:
AR (Androgen receptor) regulates transcription of [this gene product] [HTRIdb; PMID 20610535]
E2F4 (Transcription factor E2F4) regulates transcription of [this gene product] [HTRIdb; PMID 17531812]

Intercellular roles and location: intracellular

Target: EBLN2
Identifier: Q6P2I7
Protein name: Endogenous Bornavirus-like nucleoprotein 2